RUVBL1 (RuvB like AAA ATPase 1)
Homo sapiens, CollecTRI2

Regulator class: transcription cofactor
Content: signed links from curated resources and from text mining of abstracts (ExTRI2); counts in brackets are statements of an increase or a decrease

Activated targets (12):
- VIM (vimentin): ExTRI2; PMID 25751257
- TGFBR2 (transforming growth factor beta receptor 2): ExTRI2 (2 up, 0 down); PMID 36153326
- PLG (plasminogen): ExTRI2; PMID 11027681
- NANOG (Nanog homeobox): ExTRI2; PMID 33233699
- LEF1 (lymphoid enhancer binding factor 1): ExTRI2 (2 up, 0 down); PMID 31665067, 32290843
- DNAH8 (dynein axonemal heavy chain 8): ExTRI2; PMID 17157868
- CTNNB1 (catenin beta 1): ExTRI2 (4 up, 0 down); PMID 28028178, 37076452, 16014379, 28884116, 25751257, 32290843, 31665067
- E2F1 (E2F transcription factor 1): ExTRI2; PMID 33542204
- ETS1 (ETS proto-oncogene 1, transcription factor): ExTRI2; PMID 21825155
- NRF1 (nuclear respiratory factor 1): ExTRI2; PMID 35876654
- RUVBL2 (RuvB like AAA ATPase 2): ExTRI2 (2 up, 0 down); PMID 19877184, 10565543
- POU5F1 (POU class 5 homeobox 1): ExTRI2 (2 up, 0 down); PMID 33233699

Repressed targets (6):
- TP53 (tumor protein p53): ExTRI2, TRRUST (0 up, 3 down); PMID 21617703, 27308598
- DUX4 (double homeobox 4): ExTRI2 (0 up, 2 down); PMID 34880314
- JUN (Jun proto-oncogene, AP-1 transcription factor subunit): ExTRI2; PMID 34164343
- CDH1 (cadherin 1): ExTRI2; PMID 25751257
- CEBPD (CCAAT enhancer binding protein delta): ExTRI2 (0 up, 2 down); PMID 20426839
- AHNAK2 (AHNAK nucleoprotein 2): ExTRI2; PMID 37349884

Targets with no sign in the literature, given a positive sign by the database's default rules (3):
- MYC (MYC proto-oncogene, bHLH transcription factor): ExTRI2; PMID 31665067, 28884116
- TCF4 (transcription factor 4): ExTRI2; PMID 28028178
- EEF1A1 (eukaryotic translation elongation factor 1 alpha 1): ExTRI2; PMID 37075745
